MNXR103956: RE3550

Reaction: leukotriene E4 (MNXM162503) + H(+) (MNXM1) + O2 (MNXM735438) + NADPH (MNXM738702) = NADP(+) (MNXM5) + 20-hydroxy-leukotriene E4 (MNXM735154) + H2O (WATER)
Mass and charge balanced.
Compounds:
- leukotriene E4 (MNXM162503; chebi:57462), C23H36NO5S, charge -1, SMILES CCCCC/C=C\C/C=C\C=C\C=C\[C@@H](SC[C@H]([NH3+])C(=O)[O-])[C@@H](O)CCCC(=O)[O-]
- H(+) (MNXM1; mnx:PROTON), H, charge 1, SMILES [H+]
- O2 (MNXM735438; chebi:15379), O2, charge 0, SMILES O=O
- NADPH (MNXM738702; chebi:57783), C21H26N7O17P3, charge -4, SMILES NC(=O)C1=CN([C@@H]2O[C@H](COP(=O)([O-])OP(=O)([O-])OC[C@H]3O[C@@H](N4C=NC5=C4N=CN=C5N)[C@H](OP(=O)([O-])[O-])[C@@H]3O)[C@@H](O)[C@H]2O)C=CC1
- NADP(+) (MNXM5; chebi:58349), C21H25N7O17P3, charge -3, SMILES NC(=O)C1=CC=C[N+]([C@@H]2O[C@H](COP(=O)([O-])OP(=O)([O-])OC[C@H]3O[C@@H](N4C=NC5=C4N=CN=C5N)[C@H](OP(=O)([O-])[O-])[C@@H]3O)[C@@H](O)[C@H]2O)=C1
- 20-hydroxy-leukotriene E4 (MNXM735154; chebi:58584), C23H36NO6S, charge -1, SMILES [NH3+][C@@H](CS[C@H](/C=C/C=C/C=C\C/C=C\CCCCCO)[C@@H](O)CCCC(=O)[O-])C(=O)[O-]
- H2O (WATER; mnx:WATER), H2O, charge 0, SMILES [H]O[H]
EC numbers: 1.14.13.34 (leukotriene-E4 20-monooxygenase)

The same reaction in each source database:
- BiGG RE3550X (RE3550): H2O H2O + Nicotinamide adenine dinucleotide phosphate + 20-hydroxy-leukotriene E4(1-) = H+ + Nicotinamide adenine dinucleotide phosphate - reduced + O2 O2 + Leukotriene E4 cytosol
- KEGG R04256 ((7E,9E,11Z,14Z)-(5S,6R)-6-(cystein-S-yl)-5-hydroxyicosa-7,9,11,14-tetraenoate,NADPH:oxygen oxidoreductase (20-hydroxylating)): Leukotriene E4 + Oxygen + NADPH + H+ <=> 20-Hydroxyleukotriene E4 + NADP+ + H2O
- MetaCyc LEUKOTRIENE-E4-20-MONOOXYGENASE-RXN: leukotriene E4 + dioxygen + NADPH + H+ => 20-hydroxy-leukotriene E4 + H2O + NADP+
- Rhea 24120: leukotriene E4 + NADPH + O2 + H(+) = 20-hydroxy-leukotriene E4 + NADP(+) + H2O
- ModelSEED rxn02967 ((7E,9E,11Z,14Z)-(5S,6R)-6-(cystein-S-yl)-5-hydroxyicosa-7,9,11,14-tetraenoate,NADPH:oxygen oxidoreductase (20-hydroxylating); (7E,9E,11Z,14Z)-(5S,6R)-6-(cystein-S-yl)-5-hydroxyicosa-7,9,11,14-; R04256; leukotriene-E4 20-monooxygenase; leukotriene-E4 omega-hydroxylase; tetraenoate,NADPH:oxygen oxidoreductase (20-hydroxylating)): NADPH + O2 + H+ + LTE4 = H2O + NADP + 20-OH-LTE4
- VMH RE3550X: h + O2 + Nicotinamide adenine dinucleotide phosphate - reduced + leukotriene E4(1-) => Water + Nicotinamide adenine dinucleotide phosphate + 20-hydroxy-leukotriene E4(1-)
